A lipid-related gene of Arabidopsis thaliana (LIPID MAPS Proteome Database).

EC Number: 3.2.1.26
KEGG pathways: Metabolic pathways; Starch and sucrose metabolism
GO function: sucrose alpha-glucosidase activity (IEA)
GO process: abscisic acid-activated signaling pathway (IEA); cellular response to gibberellin stimulus (IEP); response to bacterium (IEP); sucrose metabolic process (IEA)
GO component: plant-type vacuole (IDA); vacuole (IDA)
Domains: Beta-fructofuranosidase; Concanavalin A-like lectin/glucanase domain; Glycoside hydrolase, family 32; Glycoside hydrolase, family 32, active site; Glycosyl hydrolase family 32, C-terminal; Glycosyl hydrolase family 32, N-terminal; Glycosyl hydrolase, five-bladed beta-propellor domain

This is BFRUCT3, acid beta-fructofuranosidase 3 (Arabidopsis thaliana).